Organism: Streptococcus mutans serotype c (strain ATCC 700610 / UA159)

Member: Phosphatidylglycerol--prolipoprotein diacylglyceryl transferase, gene lgt (SMU_755), UniProt P72482, EC 2.5.1.145
  L-cysteinyl-[prolipoprotein] + a 1,2-diacyl-sn-glycero-3-phospho-(1'-sn-glycerol) = an S-1,2-diacyl-sn-glyceryl-L-cysteinyl-[prolipoprotein] + sn-glycerol 1-phosphate + H(+) [RHEA:56712]
  Location: Cell membrane; Multi-pass membrane protein
  Function: Catalyzes the transfer of the diacylglyceryl group from phosphatidylglycerol to the sulfhydryl group of the N-terminal cysteine of a prolipoprotein, the first step in the formation of mature lipoproteins.
  Evidence for the pathway: by sequence model

Pathway: lipoprotein biosynthesis (diacylglyceryl transfer) (protein modification) in Streptococcus mutans serotype c (strain ATCC 700610 / UA159).
